Organism: Rattus norvegicus
Source: CORUM 5.0

Subunits:
1. Adora1
2. Grm1

Complex: Adora1-Grm1 complex